Automatic matches of the figure's words to Homo sapiens gene names (unchecked): IGF2, AKT2, AKT3, AKT1, IGF2BP3, SCPEP1

Caption: miR-9-5p inhibits skeletal muscle cell proliferation and differentiation by targeting IGF2BP3 through the IGF2-PI3K/Akt signaling pathway.
Paper: miR-9-5p Inhibits Skeletal Muscle Satellite Cell Proliferation and Differentiation by Targeting IGF2BP3 through the IGF2-PI3K/Akt Signaling Pathway. Huadong Yin, et al. Int J Mol Sci. 2020 Mar;21(5):1655. PMC7084337, F8
Pathway figure: miR-9-5p inhibits skeletal muscle cell proliferation and differentiation by targeting IGF2BP3 through the IGF2-PI3K/Akt signaling pathway
